Reaction: hexanoyl-CoA + NAD(P)H = NAD(P) + CoA + hexanal
Not balanced or not checked.
Compounds:
- hexanoyl-CoA (MNXM1103616; chebi:62620), C27H42N7O17P3S, charge -4, SMILES CCCCCC(=O)SCCNC(=O)CCNC(=O)[C@H](O)C(C)(C)COP(=O)([O-])OP(=O)([O-])OC[C@H]1O[C@@H](N2C=NC3=C2N=CN=C3N)[C@H](O)[C@@H]1OP(=O)([O-])[O-]
- NAD(P)H (MNXM162231; metacycM:NADH-P-OR-NOP), C21H26N7O14P2*, charge -2, SMILES [*]O[C@@H]1[C@H](O)[C@@H](COP(=O)([O-])OP(=O)([O-])OC[C@H]2O[C@@H](N3C=CCC(C(N)=O)=C3)[C@H](O)[C@@H]2O)O[C@H]1N1C=NC2=C1N=CN=C2N
- NAD(P) (MNXM137; metacycM:NAD-P-OR-NOP), C21H25N7O14P2*, charge -1, SMILES [*]O[C@@H]1[C@H](O)[C@@H](COP(=O)([O-])OP(=O)([O-])OC[C@H]2O[C@@H]([N+]3=CC=CC(C(N)=O)=C3)[C@H](O)[C@@H]2O)O[C@H]1N1C=NC2=C(N)N=CN=C21
- CoA (MNXM727276; chebi:57287), C21H32N7O16P3S, charge -4, SMILES CC(C)(COP(=O)([O-])OP(=O)([O-])OC[C@H]1O[C@@H](N2C=NC3=C2N=CN=C3N)[C@H](O)[C@@H]1OP(=O)([O-])[O-])[C@@H](O)C(=O)NCCC(=O)NCCS
- hexanal (MNXM8718; chebi:88528), C6H12O, charge 0, SMILES CCCCCC=O

The same reaction in each source database:
- MetaCyc: 1-hexanal + coenzyme A + NAD(P)+ <= hexanoyl-CoA + NAD(P)H + H+
- ModelSEED: CoA + hexanal + NAD-P-OR-NOP = H+ + Hexanoyl-CoA + NADH-P-OR-NOP

Names: hexanal dehydrogenase; RXN-12568.c
EC numbers: 1.2.1; 1.2.1.-
Source identifiers: MetaCyc RXN-12568, ModelSEED rxn23006
MetaNetX MNXR117637
